MNXR185862: reaction in the MetaNetX namespace

Reaction: ACYL-SN-GLYCEROL-3P (MNXM491067) + H2O (WATER) = a 1-acyl-sn-glycerol (MNXM733606) + phosphate (MNXM9)
Not balanced or not checked.
Compounds:
- ACYL-SN-GLYCEROL-3P (MNXM491067; seedM:cpd22235), C4H6O7P*, charge -2, SMILES [*]C(=O)OC[C@@H](O)COP(=O)([O-])[O-]
- H2O (WATER; mnx:WATER), H2O, charge 0, SMILES [H]O[H]
- a 1-acyl-sn-glycerol (MNXM733606; chebi:64683), C4H7O4*, charge 0, SMILES [*]C(=O)OC[C@@H](O)CO
- phosphate (MNXM9; chebi:43474), HO4P, charge -2, SMILES [H]OP(=O)([O-])[O-]

The same reaction in each source database:
- ModelSEED rxn44668: H2O + ACYL-SN-GLYCEROL-3P = Phosphate + 1-Acyl-sn-glycerols
